CadR-PbrR regulon
Glaciecola sp. HTCC2999, RegPrecise 3

Biological process: Lead resistance; Cadmium resistance
Effector: Lead ion, (Pb2+); Cadmium, ion (Cd2+)
Regulator family: MerR
Regulator locus tag: GHTCC_010100000535
Regulog: CadR-PbrR - Alteromonadales
Regulator type: Transcription factor
Regulation mode: activator
Size: 6 genes in 1 operons
Method: comparative genomics reconstruction; positions are relative to the first gene's start codon

Regulated operons:
- GHTCC_010100000540-czcD-GHTCC_010100000550-czcC-czcB-czcA. Site: ACCCTATACTTGGTATAGAGT at -78 (score 5.2). Genes: GHTCC_010100000540: hypothetical protein; czcD (GHTCC_010100000545): Co/Zn/Cd efflux protein; GHTCC_010100000550: hypothetical protein; czcC (GHTCC_010100000555): Heavy metal efflux RND outer membrane protein; czcB (GHTCC_010100000560): Heavy metal efflux RND transporter, membrane fusion protein; czcA (GHTCC_010100000565): Heavy metal efflux RND transmembrane protein.
